Curated chemical-gene interactions, Comparative Toxicogenomics Database
Organism: Homo sapiens

The compound results in increased activity of protein:
- CNR1, CNR2 (PMID 29113898)

Interactions in context:
- the compound inhibits the reaction [3-(2-hydroxy-4-(1,1-dimethylheptyl)phenyl)-4-(3-hydroxypropyl)cyclohexanol binds to CNR1 protein] (PMID 29113898)
- the compound inhibits the reaction [3-(2-hydroxy-4-(1,1-dimethylheptyl)phenyl)-4-(3-hydroxypropyl)cyclohexanol binds to CNR2 protein] (PMID 29113898)

Compound: 1-(1-pentyl-1H-indol-3-yl)-2-o-tolylethanone (MeSH C586414)
